NCOA2, nuclear receptor coactivator 2 (Macaca mulatta)
======================================================

Lipid-related gene in the LIPID MAPS Proteome Database (LMP014400). Gene ID 693455.

Alternate names: nuclear receptor coactivator 2;
Map Location: chromosome:8